# Klra7
Organism: Mus musculus
Protein name: Killer cell lectin-like receptor 7

Ligands in cell-cell communication lists:
- H2-K1|H2-D1|H2-Q4|H2-Q7|H2-Q10: listed by Baccin 2020; membrane ligand; curators' verdict: correct; KEGG map 04650